MNXR206893: reaction in the MetaNetX namespace

Reaction: Sm (D18:0/24:1), Sphingomyelin [side 1] + H(+) [side 2] + ADP [side 2] + phosphate [side 2] = Sm (D18:0/24:1), Sphingomyelin [side 2] + ATP [side 2] + H2O [side 2]
Mass and charge balanced. Transport between compartments.

The same reaction in each source database:
- VMH SPHMYLN180241_hs_ATPt: Water [cytosol] + ATP [cytosol] + Sm (D18:0/24:1), Sphingomyelin [cytosol] => h [cytosol] + ADP [cytosol] + hydrogenphosphate [cytosol] + Sm (D18:0/24:1), Sphingomyelin [extracellular]
